# The Outer Membrane Beta Barrel L32 Protein (OmpL32) Family (TC 1.B.74)

Transporter Classification Database family. Class 1: Channels/Pores; subclass 1.B: β-Barrel Porins.

Bacterial protein methylation is a widespread post-translational modification that is required for virulence in many pathogenic bacteria. Methylation of outer-membrane proteins modulates the effectiveness of the host immune response. A Leptospira interrogans surface-exposed β-barrel protein undergoes extensive and differential methylation of glutamic acid residues and was designated OmpL32. Expression of OmpL32 occurs during colonization of liver and kidney (Eshghi et al. 2012). This protein is in the DUF4480 or Peptidase-M14NE family.